Ligand: 5HT (made or released through Tph1+Tph2+Ddc+Slc18a1+Slc18a2)
Organism: Mus musculus

Receptors in cell-cell communication lists:
1. Htr1a (5-hydroxytryptamine receptor 1A): listed by NeuronChatDB; Neurotransmitter
2. Htr1b (5-hydroxytryptamine receptor 1B): listed by NeuronChatDB; Neurotransmitter
3. Htr1d (5-hydroxytryptamine receptor 1D): listed by NeuronChatDB; Neurotransmitter
4. Htr1e: listed by NeuronChatDB; Neurotransmitter
5. Htr1f (5-hydroxytryptamine receptor 1F): listed by NeuronChatDB; Neurotransmitter
6. Htr2a (5-hydroxytryptamine receptor 2A): listed by NeuronChatDB; Neurotransmitter
7. Htr2b (5-hydroxytryptamine receptor 2B): listed by NeuronChatDB; Neurotransmitter
8. Htr2c (5-hydroxytryptamine receptor 2C): listed by NeuronChatDB; Neurotransmitter
9. Htr3a (5-hydroxytryptamine receptor 3A): listed by NeuronChatDB; Neurotransmitter
10. Htr3b (5-hydroxytryptamine receptor 3B): listed by NeuronChatDB; Neurotransmitter
11. Htr4 (5-hydroxytryptamine receptor 4): listed by NeuronChatDB; Neurotransmitter
12. Htr5a (5-hydroxytryptamine receptor 5A): listed by NeuronChatDB; Neurotransmitter
13. Htr6 (5-hydroxytryptamine receptor 6): listed by NeuronChatDB; Neurotransmitter
14. Htr7 (5-hydroxytryptamine receptor 7): listed by NeuronChatDB; Neurotransmitter
15. Slc6a4 (Sodium-dependent serotonin transporter): listed by NeuronChatDB; Neurotransmitter